Caption: Canonical synaptic functions of 4 synaptic proteins in mature neurons. (A) Latrophilin-mediated postsynaptic function. At mature synapses, trans-synaptic interactions of latrophilins with their presynaptic partners—including teneurins, FLRTs, and α-neurexins—trigger G12/13-, Gq-, or Gs-mediated signaling. This adhesion GPCR signaling cascade facilitates synaptic formation or modulates neurotransmitter release. (B) Canonical postsynaptic N-methyl-D-aspartate receptor (NMDAR) function. NMDARs at the postsynaptic density serve as glutamate-gated ion channels critical for synaptic plasticity. Ca²⁺ influx through NDARs activates CaMKII to promote α-amino-3-hydroxy-5-methyl-4-isoxazolepropionic acid receptor (AMPAR) insertion (long-term potentiation; LTP) or phosphatase pathways to drive AMPAR removal (long-term depression; LTD). Additionally, NMDAR-dependent Ca²⁺ signaling regulates the actin cytoskeleton, supporting structural spine remodeling. (C) Context-dependent synaptic organization by cerebellins. Cerebellin orchestrate distinct signaling pathways across brain regions. In the cerebellum, the neurexin–cerebellin–GluD complex scaffolds mGluR1-PLC signaling, driving protein kinase C (PKC)-mediated AMPAR endocytosis (LTD). In the subiculum and prefrontal cortex, cerebelins signaling upregulates NMDAR response and downregulates AMPAR transmission via kinase/phosphatase modulation. In the dentate gyrus, cerebellin interactions with Neogenin1 (Neo1) and NMDAR activate CaMKII pathways to support LTP. (D) Presynaptic neurexins. Neurexin isoforms (α, β, γ) couple to voltage-gated calcium channels (VGCCs) to regulate Ca²⁺ influx and neurotransmitter release. Their trans-synaptic binding partners dictate postsynaptic outcomes: Neuroligins promote PSD-95-mediated synapse maturation; LRRTMs enhance AMPAR recruitment and synapse differentiation; and cerebellin–GluD complexes specify synaptic properties
Paper: Molecular continuity between axon guidance and synaptic function. Seongjun Kim, et al. Mol Cells. 2026 Jun;49(6). PMC13094498, F1
Pathway figure: Canonical synaptic functions of 4 synaptic proteins in mature neurons
